Data on one enzyme class from the literature (BRENDA)
Reaction: ATP + L-glutamate + methylamine = ADP + phosphate + N5-Methyl-L-glutamine

Kung, H.F.; Wagner, C. gamma-Glutamylamide. A new intermediate in the metabolism of methylamine (1969), J. Biol. Chem., 244, 4136-4140.
Organisms: Pseudomonas sp.
Natural substrates and products: ATP + L-Glu + methylamine -> ?
Substrates and products: ATP + L-Glu + methylamine -> ADP + phosphate + N5-methyl-L-glutamine
Metals and ions: Mg2+ (Mg2+ or Mn2+ required); Mn2+ (Mn2+ or Mg2+ required)

Levitch, M.E. The demonstration of two discrete enzymes catalyzing the synthesis of glutamine and gamma-glutamylmethylamide in the Pseudomonas MS (1977), Biochem. Biophys. Res. Commun., 76, 609-614.
Organisms: Pseudomonas sp.
Substrates and products: ATP + L-Glu + methylamine -> ADP + phosphate + N5-methyl-L-glutamine

Levitch, M.E. An assay for the enzymatic synthesis of gamma-glutamylmethylamide (1977), Anal. Biochem., 82, 463-467.
Organisms: Pseudomonas sp.
Substrates and products: ATP + L-Glu + methylamine -> ADP + phosphate + N5-methyl-L-glutamine
Application: analysis (assay for the enzymatic synthesis of gamma-glutamylmethylamide)

Yamamoto, S.; Wakayama, M.; Tachiki, T. Cloning and expression of Methylovorus mays No. 9 gene encoding gamma-glutamylmethylamide synthetase: an enzyme usable in theanine formation by coupling with the alcoholic fermentation system of bakers yeast (2008), Biosci. Biotechnol. Biochem., 72, 101-109.
Organisms: Methylovorus mays, Methylovorus mays No. 9
Natural substrates and products: ATP + L-glutamate + ethylamine -> ADP + phosphate + N5-ethyl-L-glutamine (the enzyme is involved in the theanine biosynthesis and usable in theanine formation by coupling with the alcoholic fermentation system of bakers yeast, Saccharomyces cerevisiae. Theanine, gamma-glutamyl-ethylamide, is a nonproteininc amino acid) [Methylovorus mays, Methylovorus mays No. 9]; ATP + L-glutamate + methylamine -> ADP + phosphate + N5-methyl-L-glutamine (N5-methyl-L-glutamine is probably a temporary storage sink for methylamine) [Methylovorus mays, Methylovorus mays No. 9]; the isolated theanine-forming enzyme predominantly catalyzes the gamma-glutamyl-methylamide forming reaction [Methylovorus mays, Methylovorus mays No. 9]
Substrates and products: ATP + L-glutamate + ethylamine -> ADP + phosphate + N5-ethyl-L-glutamine (72-75% activity of the activity with methylamine for the native and recombinant enzymes) [Methylovorus mays, Methylovorus mays No. 9]; ATP + L-glutamate + hydroxylamine -> ADP + phosphate + N5-hydroxy-L-glutamine (30-40% activity of the activity with methylamine for the native and recombinant enzymes) [Methylovorus mays]; ATP + L-glutamate + methylamine -> ADP + phosphate + N5-methyl-L-glutamine (preferred substrate of the native and recombinant enzymes) [Methylovorus mays]; ammonia is a poor substrate showing 0.5-0.75% of the activity with methylamine for the native and recombinant enzymes [Methylovorus mays, Methylovorus mays No. 9]
Cofactors: ATP [Methylovorus mays]
Metals and ions: Mg2+ [Methylovorus mays]
Specific activity: 8 µmol/min/mg (purified recombinant enzyme) [Methylovorus mays]
Subunits: x * 49000, about, sequence calculation, x * 50000, recombinnat enzyme, SDS-PAGE [Methylovorus mays]
Molecular weight: 49000 Da (x * 49000, about, sequence calculation, x * 50000, recombinnat enzyme, SDS-PAGE) [Methylovorus mays]; 50000 Da (x * 49000, about, sequence calculation, x * 50000, recombinnat enzyme, SDS-PAGE) [Methylovorus mays]
pH optimum: 7.5-8 (recombinant and native enzymes) [Methylovorus mays]
Temperature optimum: 40 °C (recombinant enzyme) [Methylovorus mays]
pH stability: 6 (the native as well as the recombinant enzyme is most stable at pH 6.0) [Methylovorus mays]
Cloning: cloning from a genomic DNA library, DNA and amino acid sequence determination and analysis, expression in Escherichia coli strain AD494(DE3), subcloning in Escherichia coli strain JM109 [Methylovorus mays]
Purification: recombinant enzyme from Escherichia coli strain AD494(DE3) by ammonium sulfate fractionation and anion exchange chromatography [Methylovorus mays]
Application: synthesis (the enzyme is usable in theanine formation by coupling with the alcoholic fermentation system of bakers yeast, Saccharomyces cerevisiae) [Methylovorus mays]

Yamamoto, S.; Morihara, Y.; Wakayama, M.; Tachiki, T. Theanine production by coupled fermentation with energy transfer using gamma-glutamylmethylamide synthetase of Methylovorus mays No. 9 (2008), Biosci. Biotechnol. Biochem., 72, 1206-1211.
Organisms: Methylovorus mays, Methylovorus mays No. 9
Natural substrates and products: ATP + L-glutamate + ethylamine -> ADP + phosphate + N5-ethyl-L-glutamine (a step in theanine biosynthesis) [Methylovorus mays, Methylovorus mays No. 9]; ATP + L-glutamate + methylamine -> ADP + phosphate + N5-methyl-L-glutamine [Methylovorus mays, Methylovorus mays No. 9]
Substrates and products: ATP + L-glutamate + ethylamine -> ADP + phosphate + N5-ethyl-L-glutamine [Methylovorus mays, Methylovorus mays No. 9]; ammonia is a poor substrate [Methylovorus mays, Methylovorus mays No. 9]
Cofactors: ATP [Methylovorus mays]
Metals and ions: Mg2+ (requred, slightly stimulating) [Methylovorus mays]; Mn2+ (stimulates) [Methylovorus mays]
Inhibitors (-): ethylamine inhibits yeast sugar fermentation and recombinant theanine production in vivo in a coupled theanine-foorming reaction with Saccharomyces cerevisiae, which can be overcome by potassium phosphate addition, overview [Methylovorus mays]
pH optimum: 8 [Methylovorus mays]
Temperature optimum: 30 °C (assay at) [Methylovorus mays]
Cloning: expression in Escherichia coli strain AD494(DE3) [Methylovorus mays]
Purification: recombinant enzyme from Escherichia coli strain AD494(DE3) by ammonium sulfate fractionation and anion exchange chromatography [Methylovorus mays]
Application: synthesis (the enzyme is usable in theanine formation by coupling with the alcoholic fermentation system of bakers yeast, Saccharomyces cerevisiae) [Methylovorus mays]

Latypova, E.; Yang, S.; Wang, Y.S.; Wang, T.; Chavkin, T.A.; Hackett, M.; Schaefer, H.; Kalyuzhnaya, M.G. Genetics of the glutamate-mediated methylamine utilization pathway in the facultative methylotrophic beta-proteobacterium Methyloversatilis universalis FAM5 (2010), Mol. Microbiol., 75, 426-439.
Organisms: Methyloversatilis universalis, Methyloversatilis universalis FAM5
Natural substrates and products: L-glutamic acid + ethylamine -> theanine (product: i.e. gamma-glutamylethylamide) [Methyloversatilis universalis, Methyloversatilis universalis FAM5]
Metals and ions: Mg2+ (dependent on, cannot be substituted by Mn2+) [Methyloversatilis universalis]
Specific activity: 0.022-0.205 µmol/min/mg (different wild-type and mutant strains) [Methyloversatilis universalis]
Function: metabolism (GMAS is involved in the gamma-glutamylmethylamine methylamine utilization pathway) [Methyloversatilis universalis]
Expression: up-regulated (gamma-glutamylmethylamide synthetase is induced during growth on methylated amines) [Methyloversatilis universalis]
Subunits: x * 48820, sequence calcualtion [Methyloversatilis universalis]
Molecular weight: 48820 Da (x * 48820, sequence calcualtion) [Methyloversatilis universalis]
Cloning: gene gms, gsIII-like gene, DNA and amino acid sequence determination and analysis, genetic structure [Methyloversatilis universalis]
Purification: partially by ammonium sulfate fractionation [Methyloversatilis universalis]

Yamamoto, S.; Morihara, Y.; Wakayama, M.; Tachiki, T. Repeated batch production of theanine by coupled fermentation with energy transfer using membrane-enclosed gamma-glutamylmethylamide synthetase and dried yeast cells (2009), Biosci. Biotechnol. Biochem., 73, 2800-2802.
Organisms: Methylovorus mays
Substrates and products: L-glutamic acid + ethylamine -> theanine (product: i.e. gamma-glutamylethylamide)
Metals and ions: Mg2+
Source tissue: freeze-dried cells
pH optimum: 7 (assay at)
Cloning: expression in Escherichia coli strain AD494(DE3)
Application: synthesis (the enzyme is enclosed with dried Saccharomyces cerevisiae cells in a dialysis membrane tube to produce theanine from glutamic acid and ethylamine to 100% conversion rate. Six repeats of the reaction are possible in presence of NAD+, overview)

Gruffaz, C.; Muller, E.E.; Louhichi-Jelail, Y.; Nelli, Y.R.; Guichard, G.; Bringel, F. Genes of the N-methylglutamate pathway are essential for growth of Methylobacterium extorquens DM4 with monomethylamine (2014), Appl. Environ. Microbiol., 80, 3541-3550 .
Organisms: Methylorubrum extorquens
Function: physiological function (gene gmaS is essential for utilization of monomethylamine as a carbon source. A mutant GmaS strain growing with succinate and monomethylamine as a nitrogen source shows residual growth)

Nayak, D.D.; Marx, C.J. Methylamine utilization via the N-methylglutamate pathway in Methylobacterium extorquens PA1 involves a novel flow of carbon through C1 assimilation and dissimilation pathways (2014), J. Bacteriol., 196, 4130-4139 .
Organisms: Methylorubrum extorquens, Methylorubrum extorquens PA1
Function: physiological function (gamma-glutamylmethylamide synthetase is essential for growth on methylamine as a carbon source but not as a nitrogen source) [Methylorubrum extorquens]

Pan, X.; Yu, J.; Du, Q.; Zeng, S.; Liu, J.; Jiao, Q.; Zhang, H. Efficient synthesis of gamma-glutamyl compounds by co-expression of gamma-glutamylmethylamide synthetase and polyphosphate kinase in engineered Escherichia coli (2020), J. Ind. Microbiol. Biotechnol., 47, 573-583 .
Organisms: Methylovorus mays
Substrates and products: ATP + L-glutamate + ethylamine -> ADP + phosphate + N5-ethyl-L-glutamine
Metals and ions: Co2+ (activates); Mg2+ (activates); Mn2+ (activates); no activation by Zn2+ and Ca2+
Molecular weight: 49000 Da (SDS-PAGE)
pH optimum: 8
pH range: 6-9 (pH 6.0: about 35% of maximal activity, pH 7.0, about 90% of maximal activity, pH 9.0: about 20% of maximal activity); 6-10 (pH 6.0: about 65% of maximal activity, pH 10.0: about 45% of maximal activity)
Temperature optimum: 45 °C
Temperature range: 35-55 °C (35°C: about 75% of maximal activity, 55°C: about 60% of maximal activity)
pH stability: 8 (24 h, 40% loss of activity); 9 (24 h, complete inactivation)
Thermal stability: 30 °C (3 h, less than 10% loss of activity); 50 °C (3 h, immediate loss of activity)
Application: synthesis (efficient synthesis of gamma-glutamyl compounds by co-expression of gamma-glutamylmethylamide synthetase and polyphosphate kinase in engineered Escherichia coli)

Wang, N.; Chen, X.; Gao, C.; Peng, M.; Wang, P.; Zhang, N.; Li, F.; Yang, G.; Shen, Q.; Li, S.; Chen, Y.; Zhang, Y.; Li, C. Crystal structures of-glutamylmethylamide synthetase provide insight into bacterial metabolism of oceanic monomethylamine (2021), J. Biol. Chem., 296, 100081.
Organisms: Rhodovulum sp. 12E13
Substrates and products: ATP + L-glutamate + ammonium chloride -> ADP + phosphate + L-glutamine + H+ + Cl-; ATP + L-glutamate + ethylamine -> ADP + phosphate + N5-ethyl-L-glutamine; ATP + L-glutamate + methylamine -> ADP + phosphate + N5-methyl-L-glutamine; ATP + L-glutamate + propylamine -> ADP + phosphate + N5-propyl-L-glutamine; poor substrates: dimethylamine, trimethylamine; TP + L-glutamate + hydroxylamine -> ADP + phosphate + N5-hydroxy-L-glutamine
KM: 0.0269 mM for methylamine (pH 8, 60°C); 0.0581 mM for ethylamine (pH 8, 60°C); 0.211 mM for hydroxylamine (pH 8, 60°C); 1.79 mM for Propylamine (pH 8, 60°C); 8.72 mM for ammonium chloride (pH 8, 60°C)
kcat: 4.09 s-1 for ethylamine (pH 8, 60°C); 4.15 s-1 for hydroxylamine (pH 8, 60°C); 4.18 s-1 for methylamine (pH 8, 60°C); 4.23 s-1 for Propylamine (pH 8, 60°C); 4.26 s-1 for ammonium chloride (pH 8, 60°C)
Function: metabolism (during the reaction, ATP is first bound in GmaS, leading to a conformational change of a flexible loop (Lys287-Ile305). The residue Arg312 participates in polarizing the gamma-phosphate of ATP and in stabilizing the gamma-glutamyl phosphate intermediate. Asp177 is responsible for the deprotonation of methylamine, assisting the attack of methylamine on gamma-glutamyl phosphate to produce a tetrahedral intermediate. Glu186 acts as a catalytic base)
Crystal structure: structures of apo-GmaS and GmaS with different ligands

Enzyme: EC 6.3.4.12: glutamate-methylamine ligase.
Class: Ligases > Forming carbon-nitrogen bonds > Other carbon-nitrogen ligases
Synonyms: gamma-Glutamylmethylamide synthetase, GMAS, Synthetase, gamma-glutamylmethylamide
MetaCyc pathways: methylamine degradation II
Kung 1969, Protein: MS, enzyme is inducible by growth on methylamine, dimethylamine, or trimethylamine
Yamamoto 2008a, Names used: gamma-Glutamylmethylamide synthetase [Methylovorus mays]; GMAS [Methylovorus mays]
Yamamoto 2008b, Names used: gamma-Glutamylmethylamide synthetase [Methylovorus mays]; GMAS [Methylovorus mays]
Latypova 2010, Protein: gms (D7R618) (gene gms) [Methyloversatilis universalis, Methyloversatilis universalis FAM5]
Latypova 2010, Names used: gamma-Glutamylmethylamide synthetase [Methyloversatilis universalis]; GMAS [Methyloversatilis universalis]
Yamamoto 2009, Names used: gamma-Glutamylmethylamide synthetase; GMAS
Gruffaz 2014, Protein: C7CGX7
Gruffaz 2014, Names used: GMAS
Pan 2020, Protein: A9ZPH9
Pan 2020, Names used: gamma-Glutamylmethylamide synthetase; GMAS
Wang 2021, Protein: A0A369R1N0
Wang 2021, Names used: GMAS